Starch biosynthesis in Oryza sativa subsp. japonica (Rice)

Class: Glycan biosynthesis

Member: Glucose-1-phosphate adenylyltransferase large subunit 1, chloroplastic/amyloplastic, gene AGPL1 (Os03g0735000), UniProt Q6AVT2, EC 2.7.7.27
  alpha-D-glucose 1-phosphate + ATP + H(+) = ADP-alpha-D-glucose + diphosphate [RHEA:12120] PMID:17406793
  Regulation: Activated by 3'phosphoglycerate, inhibited by orthophosphate. Allosteric regulation.
  Location: Plastid, chloroplast. Plastid, amyloplast
  Evidence for the pathway: curator inference
Member: Glucose-1-phosphate adenylyltransferase large subunit 2, cytosolic, gene AGPL2 (Os01g0633100), UniProt Q7G065, EC 2.7.7.27
  alpha-D-glucose 1-phosphate + ATP + H(+) = ADP-alpha-D-glucose + diphosphate [RHEA:12120] PMID:24747952
  Regulation: Activated by 3'phosphoglycerate, inhibited by orthophosphate. Allosteric regulation. Inhibited by inorganic phosphate (Pi).
  Location: Cytoplasm, cytosol
  Evidence for the pathway: curator inference
Member: Glucose-1-phosphate adenylyltransferase large subunit 3, chloroplastic/amyloplastic, gene AGPL3 (Os05g0580000), UniProt Q688T8, EC 2.7.7.27
  alpha-D-glucose 1-phosphate + ATP + H(+) = ADP-alpha-D-glucose + diphosphate [RHEA:12120] PMID:17406793
  Regulation: Activated by 3'phosphoglycerate, inhibited by orthophosphate. Allosteric regulation.
  Location: Plastid, chloroplast
  Evidence for the pathway: curator inference
Member: Glucose-1-phosphate adenylyltransferase large subunit 4, chloroplastic/amyloplastic, gene AGPL4 (Os07g0243200), UniProt Q0D7I3, EC 2.7.7.27
  alpha-D-glucose 1-phosphate + ATP + H(+) = ADP-alpha-D-glucose + diphosphate [RHEA:12120] PMID:17406793
  Regulation: Activated by 3'phosphoglycerate, inhibited by orthophosphate. Allosteric regulation.
  Location: Plastid, chloroplast
  Evidence for the pathway: curator inference
Member: Glucose-1-phosphate adenylyltransferase small subunit 1, chloroplastic/amyloplastic, gene AGPS1 (Os09g0298200), UniProt Q69T99, EC 2.7.7.27
  alpha-D-glucose 1-phosphate + ATP + H(+) = ADP-alpha-D-glucose + diphosphate [RHEA:12120] PMID:17406793
  Regulation: Activated by 3'phosphoglycerate, inhibited by orthophosphate. Allosteric regulation.
  Location: Plastid, chloroplast. Plastid, amyloplast
  Function: Involved in synthesis of starch. Catalyzes the synthesis of ADP-glucose, a molecule that serves as an activated glycosyl donor for alpha-1,4-glucan synthesis. Essential for starch synthesis in leaf chloroplasts and endosperm amyloplasts.
  Evidence for the pathway: curator inference
Member: Glucose-1-phosphate adenylyltransferase small subunit 2, chloroplastic/amyloplastic/cytosolic, gene AGPS2 (Os08g0345800), UniProt P15280, EC 2.7.7.27
  alpha-D-glucose 1-phosphate + ATP + H(+) = ADP-alpha-D-glucose + diphosphate [RHEA:12120] PMID:24747952
  Regulation: Activated by 3'phosphoglycerate, inhibited by orthophosphate. Allosteric regulation. Inhibited by inorganic phosphate (Pi).
  Location: [Isoform 1]: Plastid, chloroplast. Plastid, amyloplast. [Isoform 2]: Cytoplasm, cytosol
  Evidence for the pathway: curator inference
Member: Fructokinase-1, gene FRK1 (Os01g0894300), UniProt Q0JGZ6, EC 2.7.1.4
  D-fructose + ATP = D-fructose 6-phosphate + ADP + H(+) [RHEA:16125] PMID:12475618
  Regulation: Completely inhibited at 50 mM ATP, but not inhibited at high fructose concentration.
  Evidence for the pathway: curator inference
Member: Fructokinase-2, gene FRK2 (Os08g0113100), UniProt Q0J8G4, EC 2.7.1.4
  D-fructose + ATP = D-fructose 6-phosphate + ADP + H(+) [RHEA:16125]
  Regulation: Strongly inhibited at high fructose concentration.
  Function: May play an important role in maintaining the flux of carbon towards starch formation in endosperm. May also be involved in a sugar-sensing pathway.
Member: Isoamylase 1, chloroplastic, gene ISA1 (Os08g0520900), UniProt D0TZF0, EC 3.2.1.68
  Hydrolysis of (1->6)-alpha-D-glucosidic branch linkages in glycogen, amylopectin and their beta-limit dextrins. PMID:10333591
  Regulation: Inhibited by copper chloride, mercury chloride, ammonium molybdate and para-chloromercuribenzoate.
  Location: Plastid, chloroplast
  Function: Starch-debranching enzyme involved in amylopectin biosynthesis in endosperm. Functions by removing excess branches or improper branches that interfere with the formation of double helices of the cluster chains of amylopectin and crystallization of starch (PubMed:10517831, PubMed:15618430, PubMed:16953433, PubMed:21436381). Works as ISA1 homooligomer or together with ISA2 as heterooligomer. The heterooligomer ISA1 and ISA2 possesses higher affinity than the ISA1 homooligomer for various branched polyglucans in vitro, but no marked differences exist in chain preferences for debranching of amylopectin and phytoglycogen between these forms (PubMed:16953433, PubMed:21436381).
  Evidence for the pathway: curator inference
Member: 1,4-alpha-glucan-branching enzyme, chloroplastic/amyloplastic, gene SBE1 (Os06g0726400), UniProt Q01401, EC 2.4.1.18
  Transfers a segment of a (1->4)-alpha-D-glucan chain to a primary hydroxy group in a similar glucan chain.
  Location: Plastid, chloroplast. Plastid, amyloplast
  Function: Catalyzes the formation of the alpha-1,6-glucosidic linkages in starch by scission of a 1,4-alpha-linked oligosaccharide from growing alpha-1,4-glucan chains and the subsequent attachment of the oligosaccharide to the alpha-1,6 position.
Member: Soluble starch synthase 1, chloroplastic/amyloplastic, gene SS1 (Os06g0160700), UniProt Q0DEC8, EC 2.4.1.21
  [(1->4)-alpha-D-glucosyl](n) + ADP-alpha-D-glucose = [(1->4)-alpha-D-glucosyl](n+1) + ADP + H(+) [RHEA:18189]
  Location: Plastid, chloroplast. Plastid, amyloplast
  Function: Involved in starch synthesis in endosperm amyloplasts (PubMed:16443699, PubMed:21417378, PubMed:21730357). Plays a role in the elongation of amylopectin chains (PubMed:16443699, PubMed:21417378, PubMed:21730357). Synthesizes preferentially amylopectin chains with a degree of polymerization (DP) of 7 to 11 by elongating chains with a DP of 4 to 7 (PubMed:16443699). Generates distincly chains with a DP of 8 to 12 chains from short chains with a DP of 6 to 7 (PubMed:16443699).
  Evidence for the pathway: curator inference
Member: Soluble starch synthase 2-1, chloroplastic/amyloplastic, gene SSII-1 (Os10g0437600), UniProt Q7XE48, EC 2.4.1.21
  [(1->4)-alpha-D-glucosyl](n) + ADP-alpha-D-glucose = [(1->4)-alpha-D-glucosyl](n+1) + ADP + H(+) [RHEA:18189]
  Location: Plastid, amyloplast. Plastid, chloroplast
Member: Soluble starch synthase 2-2, chloroplastic/amyloplastic, gene SSII-2 (Os02g0744700), UniProt Q6Z2T8, EC 2.4.1.21
  [(1->4)-alpha-D-glucosyl](n) + ADP-alpha-D-glucose = [(1->4)-alpha-D-glucosyl](n+1) + ADP + H(+) [RHEA:18189]
  Location: Plastid, amyloplast. Plastid, chloroplast
  Function: May contribute to the deposition of transient starch in chloroplasts of leaves.
Member: Soluble starch synthase 2-3, chloroplastic/amyloplastic, gene SSII-3 (Os06g0229800), UniProt Q0DDE3, EC 2.4.1.21
  [(1->4)-alpha-D-glucosyl](n) + ADP-alpha-D-glucose = [(1->4)-alpha-D-glucosyl](n+1) + ADP + H(+) [RHEA:18189]
  Location: Plastid, amyloplast. Plastid, chloroplast
  Function: Plays an important role during endosperm starch synthesis. Determines the type of amylopectin structure of starch grain. Synthesizes long B1 amylopectin chains by elongating short A and B1 chains, independently of the other soluble starch synthases. Barely active in japonica subspecies.
Member: Soluble starch synthase 3a, chloroplastic/amyloplastic, gene SSIIIA (Os08g0191433), UniProt A0A0P0XCU3, EC 2.4.1.21
  [(1->4)-alpha-D-glucosyl](n) + ADP-alpha-D-glucose = [(1->4)-alpha-D-glucosyl](n+1) + ADP + H(+) [RHEA:18189]
  Location: Plastid, chloroplast. Plastid, amyloplast
  Function: Involved in starch synthesis in endosperm amyloplasts (PubMed:17297616, PubMed:17586688, PubMed:21417378, PubMed:21595523, PubMed:21730357). Plays an important role in the elongation of amylopectin B chains (PubMed:17297616, PubMed:17586688, PubMed:21417378, PubMed:21595523, PubMed:21730357).
  Evidence for the pathway: curator inference
Member: Granule-bound starch synthase 1, chloroplastic/amyloplastic, gene WAXY (Os06g0133000), UniProt Q0DEV5, EC 2.4.1.242
  an NDP-alpha-D-glucose + [(1->4)-alpha-D-glucosyl](n) = [(1->4)-alpha-D-glucosyl](n+1) + a ribonucleoside 5'-diphosphate + H(+) [RHEA:15873]
  Location: Plastid, chloroplast. Plastid, amyloplast
